Fatty acid metabolism in Arabidopsis thaliana
Subsystem of OptFlux repository model AraGEM, a genome-scale metabolic model of Arabidopsis thaliana. It holds 35 reactions and 28 genes.

- 2 Acetyl-CoA <=> CoA_c + Acetoacetyl-CoA in the cytosol. acetyl-CoA C-acyltransferase, putative / 3-ketoacyl-CoA thiolase, putative (EC 2.3.1.16, 2.3.1.9), encoded by PKT4 or PKT3 or ACAT2 or KAT5.
- 2 Acetyl-CoA <=> CoA_m + Acetoacetyl-CoA in the mitochondrion. acetyl-CoA C-acyltransferase, putative / 3-ketoacyl-CoA thiolase, putative (EC 2.3.1.9), encoded by ACAT2.
- 2 Acetyl-CoA <=> CoA + Acetoacetyl-CoA in the plastid. acetyl-CoA C-acyltransferase, putative / 3-ketoacyl-CoA thiolase, putative (EC 2.3.1.9), encoded by ACAT2.
- 2 Acetyl-CoA <=> CoA_x + Acetoacetyl-CoA in the peroxisome. acetyl-CoA C-acyltransferase, putative / 3-ketoacyl-CoA thiolase, putative (EC 2.3.1.9), encoded by ACAT2.
- (S)-3-Hydroxybutanoyl-CoA + NAD+_x <=> Acetoacetyl-CoA + NADH_x in the peroxisome. 3-hydroxyacyl-CoA dehydrogenase (EC 1.1.1.35), encoded by MFP2 or AIM1.
- (S)-3-Hydroxyhexadecanoyl-CoA + NAD+_x <=> 3-Oxopalmitoyl-CoA + NADH_x in the peroxisome. 3-hydroxyacyl-CoA dehydrogenase (EC 1.1.1.211), encoded by MFP2 or AIM1.
- Tetradecanoyl-CoA + Acetyl-CoA <=> CoA_x + 3-Oxopalmitoyl-CoA in the peroxisome. acetyl-CoA C-acyltransferase, putative / 3-ketoacyl-CoA thiolase, putative (EC 2.3.1.155), no gene assigned.
- Acetyl-CoA + Butanoyl-CoA <=> CoA_x + 3-Oxohexanoyl-CoA in the peroxisome. acetyl-CoA C-acyltransferase, putative / 3-ketoacyl-CoA thiolase, putative (EC 2.3.1.16, 2.3.1.9), encoded by PKT4 or PKT3 or ACAT2 or KAT5.
- (S)-Hydroxyhexanoyl-CoA + NAD+_x <=> 3-Oxohexanoyl-CoA + NADH_x in the peroxisome. 3-hydroxyacyl-CoA dehydrogenase (EC 1.1.1.211), encoded by MFP2 or AIM1.
- (S)-3-Hydroxytetradecanoyl-CoA + NAD+_x <=> 3-Oxotetradecanoyl-CoA + NADH_x in the peroxisome. 3-hydroxyacyl-CoA dehydrogenase (EC 1.1.1.211), encoded by MFP2 or AIM1.
- Lauroyl-CoA + Acetyl-CoA <=> CoA_x + 3-Oxotetradecanoyl-CoA in the peroxisome. acetyl-CoA C-acyltransferase, putative / 3-ketoacyl-CoA thiolase, putative (EC 2.3.1.16), encoded by PKT4 or PKT3 or KAT5.
- ATP_x + Hexadecanoic acid_x + CoA_x <=> AMP_x + Palmitoyl-CoA + Pyrophosphate_x in the peroxisome. long-chain-fatty-acid--CoA ligase / long-chain acyl-CoA synthetase (LACS6) (EC 6.2.1.3), encoded by LACS2 or LACS3 or LACS9 or LACS6 or AT4G11030 or AAE15 or LACS4 or LACS7.
- Palmitoyl-CoA + Oxygen_x => trans-Hexadec-2-enoyl-CoA + H2O2_x in the peroxisome. acyl-CoA oxidase (EC 1.3.99.-, 1.3.99.13), encoded by DET2.
- (S)-3-Hydroxyhexadecanoyl-CoA <=> trans-Hexadec-2-enoyl-CoA + H2O_x in the peroxisome. enoyl-CoA hydratase/isomerase family protein (EC 4.2.1.74), no gene assigned.
- Crotonoyl-CoA + H2O_x <=> (S)-3-Hydroxybutanoyl-CoA in the peroxisome. enoyl-CoA hydratase/isomerase family protein (EC 4.2.1.17), encoded by MFP2 or ECHIA or AT4G16800 or AIM1.
- (S)-3-Hydroxydodecanoyl-CoA <=> 2-trans-Dodecenoyl-CoA + H2O_x in the peroxisome. enoyl-CoA hydratase/isomerase family protein (EC 4.2.1.74), no gene assigned.
- (S)-3-Hydroxytetradecanoyl-CoA <=> trans-Tetradec-2-enoyl-CoA + H2O_x in the peroxisome. enoyl-CoA hydratase/isomerase family protein (EC 4.2.1.74), no gene assigned.
- (S)-Hydroxydecanoyl-CoA <=> trans-Dec-2-enoyl-CoA + H2O_x in the peroxisome. enoyl-CoA hydratase/isomerase family protein (EC 4.2.1.74), no gene assigned.
- (S)-Hydroxyoctanoyl-CoA <=> trans-Oct-2-enoyl-CoA + H2O_x in the peroxisome. enoyl-CoA hydratase/isomerase family protein (EC 4.2.1.74), no gene assigned.
- (S)-Hydroxyhexanoyl-CoA <=> trans-Hex-2-enoyl-CoA + H2O_x in the peroxisome. enoyl-CoA hydratase/isomerase family protein (EC 4.2.1.74), no gene assigned.
- Octanoyl-CoA + Acetyl-CoA <=> CoA_x + 3-Oxodecanoyl-CoA in the peroxisome. acetyl-CoA C-acyltransferase, putative / 3-ketoacyl-CoA thiolase, putative (EC 2.3.1.16), encoded by PKT4 or PKT3 or KAT5.
- (S)-Hydroxydecanoyl-CoA + NAD+_x <=> 3-Oxodecanoyl-CoA + NADH_x in the peroxisome. 3-hydroxyacyl-CoA dehydrogenase (EC 1.1.1.211), encoded by MFP2 or AIM1.
- (S)-3-Hydroxydodecanoyl-CoA + NAD+_x <=> 3-Oxododecanoyl-CoA + NADH_x in the peroxisome. 3-hydroxyacyl-CoA dehydrogenase (EC 1.1.1.211), encoded by MFP2 or AIM1.
- Decanoyl-CoA + Acetyl-CoA <=> CoA_x + 3-Oxododecanoyl-CoA in the peroxisome. acetyl-CoA C-acyltransferase, putative / 3-ketoacyl-CoA thiolase, putative (EC 2.3.1.16), encoded by PKT4 or PKT3 or KAT5.
- Hexanoyl-CoA + Acetyl-CoA <=> CoA_x + 3-Oxooctanoyl-CoA in the peroxisome. acetyl-CoA C-acyltransferase, putative / 3-ketoacyl-CoA thiolase, putative (EC 2.3.1.16), encoded by PKT4 or PKT3 or KAT5.
- (S)-Hydroxyoctanoyl-CoA + NAD+_x <=> 3-Oxooctanoyl-CoA + NADH_x in the peroxisome. 3-hydroxyacyl-CoA dehydrogenase (EC 1.1.1.211), encoded by MFP2 or AIM1.
- Primary alcohol + NAD+ <=> Aldehyde + NADH + H+_c in the cytosol. alcohol dehydrogenase, putative (EC 1.1.1.71), no gene assigned.
- Fatty acid + NADH => Aldehyde + NAD+ + H2O_c in the cytosol. aldehyde dehydrogenase, mitochondrial (ALDH3) (EC 1.2.1.3), encoded by ALDH2B7 or ALDH7B4 or ALDH2B4 or ALDH3I1.
- Butanoyl-CoA + Oxygen_x => H2O2_x + Crotonoyl-CoA in the peroxisome. acyl-CoA oxidase, putative (EC 1.3.3.6, 1.3.99.3), encoded by ACX3 or ACX6 or ACX5 or IBR3 or ACX4 or ACX1 or ACX2.
- Glutaryl-CoA + FAD => FADH2 + Crotonoyl-CoA + CO2_c in the cytosol. short-chain acyl-CoA oxidase (EC 1.3.99.7), no gene assigned.
- Octanoyl-CoA + Oxygen_x => trans-Oct-2-enoyl-CoA + H2O2_x in the peroxisome. acyl-CoA oxidase, putative (EC 1.3.3.6, 1.3.99.3), encoded by ACX3 or ACX6 or ACX5 or IBR3 or ACX4 or ACX1 or ACX2.
- Lauroyl-CoA + Oxygen_x => 2-trans-Dodecenoyl-CoA + H2O2_x in the peroxisome. acyl-CoA oxidase, putative (EC 1.3.3.6, 1.3.99.3), encoded by ACX3 or ACX6 or ACX5 or IBR3 or ACX4 or ACX1 or ACX2.
- Tetradecanoyl-CoA + Oxygen_x => trans-Tetradec-2-enoyl-CoA + H2O2_x in the peroxisome. acyl-CoA oxidase, putative (EC 1.3.3.6, 1.3.99.3), encoded by ACX3 or ACX6 or ACX5 or IBR3 or ACX4 or ACX1 or ACX2.
- Hexanoyl-CoA + Oxygen_x => trans-Hex-2-enoyl-CoA + H2O2_x in the peroxisome. acyl-CoA oxidase, putative (EC 1.3.3.6, 1.3.99.3), encoded by ACX3 or ACX6 or ACX5 or IBR3 or ACX4 or ACX1 or ACX2.
- Decanoyl-CoA + Oxygen_x => trans-Dec-2-enoyl-CoA + H2O2_x in the peroxisome. acyl-CoA oxidase, putative (EC 1.3.3.6, 1.3.99.3), encoded by ACX3 or ACX6 or ACX5 or IBR3 or ACX4 or ACX1 or ACX2.

Genes: PKT4, PKT3, ACAT2, KAT5, ALDH2B7, ALDH7B4, ALDH2B4, ALDH3I1, ACX3, ACX6, ACX5, IBR3, ACX4, ACX1, ACX2, DET2, LACS2, LACS3, LACS9, LACS6, AT4G11030, AAE15, LACS4, LACS7, MFP2, ECHIA, AT4G16800, AIM1